Pathway figure: Cell-type dependent regulation of AKT S473 phosphorylation by LPA: (A) Knockdown of RICTOR using a specific siRNA disrupts kinase activity of mTORC2
Paper: G-Protein-Coupled Lysophosphatidic Acid Receptors and Their Regulation of AKT Signaling. Anjum Riaz, et al. Int J Mol Sci. 2016 Feb;17(2):215. PMC4783947, F3

Caption: Cell-type dependent regulation of AKT S473 phosphorylation by LPA: (A) Knockdown of RICTOR using a specific siRNA disrupts kinase activity of mTORC2. In MCF7 cells (breast cancer cells) this abrogates phosphorylation on Ser473 located in the AKT hydrophobic motif; (B) The same approach has no affect on AKT Ser473 phosphorylation in Hela cells (cervical cancer cells). This indicates the presence of an alternate pathway(s) and reflects different LPA receptor expression pattern in these cells; This pathway utilizes another, yet unidentified, kinase (marked with ?) for the Ser473 phosphorylation than mTORC2.
